Lines/LINS plays a putative dual role in WNT canonical pathway
LINS, a modulator of the WNT signaling pathway, is involved in human cognition. Nadia A Akawi, et al. Orphanet J Rare Dis. 2013;8:87-87. PMC3847167, F4

Lines/LINS plays a putative dual role in WNT canonical pathway. In WNT canonical pathway, the absence of a signal leads to the hyperphosphorylation of arm/CTNNB1 leading to its ubiqitination and degradation by the proteasome in the cytoplasm. Binding of wg/WNT1 ligand to a Fz and arr/LRP receptor complex leads to stabilization of hypophosphorylated arm/CTNNB1, translocating it to the nucleus. In the nucleus, arm/CTNNB1 competes with and displaces gro/TLE interacting with pan/TCF proteins to activate transcription. In Drosophila, lines/LINS was found to act as a modulator of wg/WNT canonical pathway acting in parallel with or downstream of arm/CTNNB1 in response to wg/WNT1 signaling to enhance or represses the transcription of target genes. Frizzled (Fz), arrow (arr), LDL receptor-related protein (LRP), armallido (Arm), β-catenin (CTNNB1), groucho (gro), transducin-like enhancer of split (TLE), pangolin (pan), T-cell factor (TCF).

Automatic matches of the figure's words to Homo sapiens gene names (unchecked): WG, WNT1, CTNNB1
